Organism: Bos taurus
Type: enzyme
General function: Involved in NADH dehydrogenase (ubiquinone) activity
Specific function: Core subunit of the mitochondrial membrane respiratory chain NADH dehydrogenase (Complex I) that is believed to belong to the minimal assembly required for catalysis. Complex I functions in the transfer of electrons from NADH to the respiratory chain. The immediate electron acceptor for the enzyme is believed to be ubiquinone.

Associated metabolites:
NAD; Ubiquinol; QH2; NADH; Ubiquinone; Ubiquinol-6

Protein: NADH-ubiquinone oxidoreductase chain 4L (gene ND4L, UniProt Q3L5T0, BMDBP00287)